JURGEN_LED5_ROOT-CAP_ROOT_DN
Arabidopsis thaliana, PlantGSEA

LED 5 (down; root cap only) in root tissue cluster (Arabidopsis) (TableS4 PubmedID:15918878)

Different stages of vascular and interfascicular fiber differentiation can be identified along the axis of bolting stems in Arabidopsis. To gain insights into the metabolic, developmental, and regulatory events that control this pattern, we applied global transcript profiling employing an Arabidopsis full-genome longmer microarray. More than 5000 genes were differentially expressed, among which more than 3000 changed more than twofold, and were placed into eight expression clusters based on polynomial regression models. Within these, 182 upregulated transcription factors represent candiDate regulators of fiber development. A subset of these candiDates has been associated with fiber development and/or secondary wall formation and lignification in the literature, making them targets for functional studies and comparative genomic analyses with woody plants. Analysis of differentially expressed phenylpropanoid genes identified a set known to be involved in lignin biosynthesis. These were used to anchor co-expression analyses that allowed us to identify candiDate genes encoding proteins involved in monolignol transport and monolignol dehydrogenation and polymerization. Similar analyses revealed candiDate genes encoding enzymes that catalyze missing links in the shikimate pathway, namely arogenate dehydrogenase and prephenate aminotransferase

Authors: Liming Lai and Xijin Ge
Collection: Literature

Genes (20):
ARF16, EBP, ABI5, NAC3, BBX13, AT1G22190, NAC070, KAN, SMB, FLC, FEZ, AT1G05805, RL6, WRKY72, RHD6, MP, EGL3, ATMYC1, ANL2, AT4G18450
